Organism: Homo sapiens

Complexes listed under this subunit:
laminin-3 complex: LAMA1, [this subunit] [Compleat; PMID 10964500]
Laminin-423 complex: [this subunit], LAMA4, LAMC3 [ComplexPortal; PMID 17453709, 14755292]

Subunit: LAMB2